Lipopolysaccharide biosynthesis in Salmonella heidelberg (strain SL476)

Class: Bacterial outer membrane biogenesis

Member: Bifunctional polymyxin resistance protein ArnA, gene arnA (SeHA_C2539), UniProt B4TBG6, EC 2.1.2.13, 1.1.1.305
  UDP-alpha-D-glucuronate + NAD(+) = UDP-beta-L-threo-pentopyranos-4-ulose + CO2 + NADH [RHEA:24702]
  UDP-4-amino-4-deoxy-beta-L-arabinose + (6R)-10-formyltetrahydrofolate = UDP-4-deoxy-4-formamido-beta-L-arabinose + (6S)-5,6,7,8-tetrahydrofolate + H(+) [RHEA:24706]
  Evidence for the pathway: by sequence model
Member: UDP-4-amino-4-deoxy-L-arabinose--oxoglutarate aminotransferase, gene arnB (SeHA_C2537), UniProt B4TBG4, EC 2.6.1.87
  UDP-4-amino-4-deoxy-beta-L-arabinose + 2-oxoglutarate = UDP-beta-L-threo-pentopyranos-4-ulose + L-glutamate [RHEA:24710]
  Cofactors: pyridoxal 5'-phosphate
  Evidence for the pathway: by sequence model
Member: Undecaprenyl-phosphate 4-deoxy-4-formamido-L-arabinose transferase, gene arnC (SeHA_C2538), UniProt B4TBG5, EC 2.4.2.53
  UDP-4-deoxy-4-formamido-beta-L-arabinose + di-trans,octa-cis-undecaprenyl phosphate = 4-deoxy-4-formamido-alpha-L-arabinopyranosyl di-trans,octa-cis-undecaprenyl phosphate + UDP [RHEA:27722]
  Location: Cell inner membrane; Multi-pass membrane protein
  Function: Catalyzes the transfer of 4-deoxy-4-formamido-L-arabinose from UDP to undecaprenyl phosphate. The modified arabinose is attached to lipid A and is required for resistance to polymyxin and cationic antimicrobial peptides.
  Evidence for the pathway: by sequence model
Member: Probable 4-deoxy-4-formamido-L-arabinose-phosphoundecaprenol deformylase ArnD, gene arnD (SeHA_C2540), UniProt B4TBG7, EC 3.5.1.n3
  4-deoxy-4-formamido-alpha-L-arabinopyranosyl di-trans,octa-cis-undecaprenyl phosphate + H2O = 4-amino-4-deoxy-alpha-L-arabinopyranosyl di-trans,octa-cis-undecaprenyl phosphate + formate [RHEA:27734]
  Function: Catalyzes the deformylation of 4-deoxy-4-formamido-L-arabinose-phosphoundecaprenol to 4-amino-4-deoxy-L-arabinose-phosphoundecaprenol. The modified arabinose is attached to lipid A and is required for resistance to polymyxin and cationic antimicrobial peptides.
  Evidence for the pathway: by sequence model
Member: Probable 4-amino-4-deoxy-L-arabinose-phosphoundecaprenol flippase subunit ArnE, gene arnE (SeHA_C2542), UniProt B4TBG9
  Location: Cell inner membrane; Multi-pass membrane protein
  Function: Translocates 4-amino-4-deoxy-L-arabinose-phosphoundecaprenol (alpha-L-Ara4N-phosphoundecaprenol) from the cytoplasmic to the periplasmic side of the inner membrane.
  Evidence for the pathway: by sequence model
Member: Probable 4-amino-4-deoxy-L-arabinose-phosphoundecaprenol flippase subunit ArnF, gene arnF (SeHA_C2543), UniProt B4TBH0
  Location: Cell inner membrane; Multi-pass membrane protein
  Function: Translocates 4-amino-4-deoxy-L-arabinose-phosphoundecaprenol (alpha-L-Ara4N-phosphoundecaprenol) from the cytoplasmic to the periplasmic side of the inner membrane.
  Evidence for the pathway: by sequence model
Member: 2-dehydro-3-deoxyphosphooctonate aldolase, gene kdsA (SeHA_C1967), UniProt B4TKA0, EC 2.5.1.55
  D-arabinose 5-phosphate + phosphoenolpyruvate + H2O = 3-deoxy-alpha-D-manno-2-octulosonate-8-phosphate + phosphate [RHEA:14053]
  Location: Cytoplasm
  Evidence for the pathway: by sequence model
Member: 3-deoxy-manno-octulosonate cytidylyltransferase, gene kdsB (SeHA_C1086), UniProt B4TDQ5, EC 2.7.7.38
  3-deoxy-alpha-D-manno-oct-2-ulosonate + CTP = CMP-3-deoxy-beta-D-manno-octulosonate + diphosphate [RHEA:23448]
  Location: Cytoplasm
  Function: Activates KDO (a required 8-carbon sugar) for incorporation into bacterial lipopolysaccharide in Gram-negative bacteria.
  Evidence for the pathway: by sequence model
